XMP biosynthesis via salvage pathway in Rhodopseudomonas palustris (strain BisB18)

Class: Purine metabolism

Sub-pathway: XMP from xanthine
Step 1 of 1: Xanthine-guanine phosphoribosyltransferase, gene gpt (RPC_3155), UniProt Q212I9, EC 2.4.2.-, 2.4.2.22
  guanine + 5-phospho-alpha-D-ribose 1-diphosphate => GMP + diphosphate [RHEA:25424]
  xanthine + 5-phospho-alpha-D-ribose 1-diphosphate => XMP + diphosphate [RHEA:10800]
  hypoxanthine + 5-phospho-alpha-D-ribose 1-diphosphate => IMP + diphosphate [RHEA:17973]
  Cofactors: Mg(2+)
  Location: Cell inner membrane; Peripheral membrane protein
  Evidence for the pathway: by sequence model
